DKFZP313J1712: pathway-derived functional interactions
Reactome functional interaction network. Organism: Homo sapiens.

DKFZP313J1712 acts on [activation] SNRPA1, SNRPB2, SNRPC.